Mechanisms of abnormal coagulation and hepatic ischemia/hypoxia reperfusion injury in COVID-19-associated liver injury
COVID-19-associated liver injury: from bedside to bench. Dongxiao Li, et al. J Gastroenterol. 2021 Feb 1 :1-13. PMC7849620, F4

The mechanisms of abnormal coagulation and hepatic ischemia/hypoxia reperfusion injury in COVID-19-associated liver injury. a Abnormal coagulation has been significantly associated with poor prognosis for patients with severe COVID-19 with hepatic dysfunction. Monocytes are recruited to endothelial cells and express tissue factors (TFs) in response to proinflammatory stimuli, and then, activate an extrinsic coagulation pathway, leading to fibrin deposition and blood clotting. Neutrophils are recruited early to sites of infection and release neutrophil extracellular traps (NETs), which trigger a cascade of inflammatory reactions and the activation pathway of contact coagulation, binding and activating platelets to amplify blood clotting. b Hepatic ischemia/hypoxia reperfusion injury involves a biphasic process of ischemia-induced cell injury and reperfusion-induced inflammatory response. Ischemic injury, a localized process of cellular metabolic disturbances, leads to initial hepatocyte cell death. Reperfusion injury, which follows ischemic injury, results not only from metabolic disturbances but also from a profound inflammatory immune response that involves both direct and indirect cytotoxic mechanisms

Automatic matches of the figure's words to Homo sapiens gene names (unchecked): VWF, CCL2, CCR2, TLR7, TLR4, IL1B, CXCL8, CXCL10
